MNXR164542: reaction in the MetaNetX namespace

Reaction: a reduced two electron carrier + alpha-3',4'-anhydrovinblastine radical = 3',4'-Anhydrovinblastine + Acceptor
Not balanced or not checked.

The same reaction in each source database:
- MetaCyc RXN-20001: alpha-3',4'-anhydrovinblastine radical + a reduced two electron carrier => alpha-3',4'-anhydrovinblastine + an oxidized electron carrier
